Type: synthetic organic

Targets:
- EP2 receptor [Ptger2] (agonist, full agonist; pIC50 7.3; rat; PMID 19250823)
- EP2 receptor [Ptger2] (agonist, full agonist; pEC50 9.5; rat; PMID 19250823)
- EP4 receptor [PTGER4] (antagonist; pKi 8.6; human; PMID 18155068)

Ligand: evatanepag